Class: G protein-coupled receptor

Ligands:
1. Endogenous: CXCL13 [CXCL13] (agonist, full agonist, selective; pKd 7.3; human; PMID 22913878)
2. [125I]CXCL13 (mouse) (agonist; mouse; PMID 24190631)

Target: CXCR5
Family: Chemokine receptors
Genes: human CXCR5; mouse Cxcr5; rat Cxcr5